Glutathione biosynthesis in Aliivibrio salmonicida (strain LFI1238) (Vibrio salmonicida (strain LFI1238))

Class: Sulfur metabolism

Sub-pathway: glutathione from L-cysteine and L-glutamate
Step 1 of 2: Glutamate--cysteine ligase, gene gshA (VSAL_I0643), UniProt B6EGB3, EC 6.3.2.2
  L-cysteine + L-glutamate + ATP = gamma-L-glutamyl-L-cysteine + ADP + phosphate + H(+) [RHEA:13285]
  Evidence for the pathway: by sequence model
